# The Lysosomal Autophagy and Apoptosis-related Protein, TMEM192 (TMEM192) Family (TC 9.B.134)

Transporter Classification Database family. Class 9: Incompletely Characterized Transport Systems; subclass 9.B: Putative transport proteins. 2 transport systems.

9.B.134.1.1  4TMS lysosomal TMEM192 homologue. Involved in autophagy and apoptosis in hepatoma cells (Liu et al. 2012).
  Example: TMEM192 of Homo sapiens (Q8IY95) [Animals]
  Protein: TMEM192 (Q8IY95) - Transmembrane protein 192 - Homo sapiens (Human) - 4 TMS - Lysosome membrane / Multi-pass membrane protein

9.B.134.2.1  4TMS soybean uncharacterized protein
  Example: Uncharacterized protein (I1L1Q2) [Plants]
  Protein: I1L1Q2 - Uncharacterized protein - Glycine max (Soybean) - 4 TMS